ZC3H10 (zinc finger CCCH-type containing 10)
Signalling relations curated in SPIKE. Organism: Homo sapiens.

Interacts with: ATXN1 (Y2H) [PMID 16713569, 17145710]; RBPMS (Y2H) [PMID 16189514, 17145710]; DAZAP2 (Y2H) [PMID 19060904]; ZC3H10 (Y2H) [PMID 16189514]; ZC3H10 (Y2H) [PMID 16189514]